ZntR regulon
Photorhabdus luminescens subsp. laumondii TTO1, RegPrecise 3

Biological process: Zinc resistance
Effector: Zinc ion, (Zn2+)
Regulator family: MerR
Regulator locus tag: plu4700
Regulog: ZntR - Enterobacteriales
Regulator type: Transcription factor
Regulation mode: activator
Size: 1 genes in 1 operons
Method: comparative genomics reconstruction; positions are relative to the first gene's start codon

Regulated operons:
Operon zntA
  Site: ACTCTGGAGTAGGCTCCAAAGT at -70 (score 7.1)
  zntA (plu4108): Lead, cadmium, zinc and mercury transporting ATPase (EC 3.6.3.3) (EC 3.6.3.5); Copper-translocating P-type ATPase (EC 3.6.3.4)
